# 2-hydroxylaminobenzoate mutase
KEGG ortholog K15056
Symbol: nbaB
EC: 5.4.99.-

Reactions catalysed:
o-Hydroxylaminobenzoate <=> 3-Hydroxyanthranilate (R07730)

Pathways:
Aminobenzoate degradation (map00627)
Microbial metabolism in diverse environments (map01120)

Cross-references:
GO: 0034951

References:
Iwaki H et al. Characterization of a pseudomonad 2-nitrobenzoate nitroreductase and its catabolic pathway-associated 2-hydroxylaminobenzoate mutase and a chemoreceptor involved in 2-nitrobenzoate chemotaxis. J Bacteriol 189:3502-14 (2007) doi:10.1128/JB.01098-06
